Pathway: selenocysteinyl-tRNA(Sec) biosynthesis
Organism: Sinorhizobium medicae (strain WSM419) (Ensifer medicae)

Class: Aminoacyl-tRNA biosynthesis

Sub-pathway: L-seryl-tRNA(Sec) from L-serine and tRNA(Sec)
Step 1 of 1: Serine--tRNA ligase, gene serS (Smed_1167), UniProt A6U8N8, EC 6.1.1.11
  tRNA(Ser) + L-serine + ATP = L-seryl-tRNA(Ser) + AMP + diphosphate + H(+) [RHEA:12292]
  tRNA(Sec) + L-serine + ATP = L-seryl-tRNA(Sec) + AMP + diphosphate + H(+) [RHEA:42580]
  Location: Cytoplasm
  Function: Catalyzes the attachment of serine to tRNA(Ser). Is also able to aminoacylate tRNA(Sec) with serine, to form the misacylated tRNA L-seryl-tRNA(Sec), which will be further converted into selenocysteinyl-tRNA(Sec).
  Evidence for the pathway: by sequence model
